Organism: Homo sapiens

Regulation collected from pathway and interaction resources:
1. Binding partners, no direction known: IPO13 [HuRI, IntAct; PMID 25416956, 29892012, 31515488, 32296183]; MEIS2 [HINT, HuRI; PMID 33961781]; PKNOX1 [HINT, HuRI, IntAct; PMID 33961781, 32296183]; PKNOX2 [HINT, HuRI, IntAct; PMID 33961781, 32296183]; TFIP11 [HuRI, IntAct; PMID 25416956, 29892012, 31515488, 32296183]

Intercellular roles and location: intracellular

Target: PBX4
Identifier: Q9BYU1
Protein name: Pre-B-cell leukemia transcription factor 4